# N4-(beta-N-acetylglucosaminyl)-L-asparaginase
KEGG ortholog K01444
Symbol: AGA, aspG
EC: 3.5.1.26

## Pathways
  Other glycan degradation (map00511)
  Lysosome (map04142)

## Diseases
  Aspartylglucosaminuria (H00145)
  Glycoproteinoses (H00422)

## Functional classification
  Enzymes > 3. Hydrolases > 3.5  Acting on carbon-nitrogen bonds, other than peptide bonds > 3.5.1  In linear amides > 3.5.1.26  N4-(beta-N-acetylglucosaminyl)-L-asparaginase

## Genes in model organisms
  Homo sapiens (human): AGA
  Mus musculus (house mouse): Aga
  Drosophila melanogaster (fruit fly): CG10474, CG1827, 2R:complement(<21837605..>21838798) CG4372
  Caenorhabditis elegans (nematode): R04B3.2
  Arabidopsis thaliana (thale cress): AT5G61540
  Rattus norvegicus (rat): Aga
  Danio rerio (zebrafish): aga, zgc:153169
  Oryza sativa japonica (Japanese rice): 4336581

## Cross-references
  GO: 0003948

## References
  Fisher KJ et al. Cloning and sequence analysis of a cDNA for human glycosylasparaginase. A single gene encodes the subunits of this lysosomal amidase. FEBS Lett 269:440-4 (1990) PMID:2401370
